Organism: Homo sapiens

Steps in order:

Step 1. Binding
DSL [plasma membrane (integral to plasma membrane)] + Notch {form 1} [plasma membrane (integral to plasma membrane)] => DSL:Notch [plasma membrane]
Where:
  DSL: any of JAG1, JAG2, DLL1, DLL4, DLL3
  Notch {form 1} = complex of NTM, NECD
  NTM: any of NOTCH1, NOTCH4, NOTCH2, NOTCH3
  NECD: any of NOTCH1, NOTCH4, NOTCH2, NOTCH3
  DSL:Notch = complex of Notch {form 2}, DSL
  Notch {form 2} = complex of NECD, NTM {cleavage site}
Evidence (PubMed): 10221902, 14986688, 15108805
Leads to: step 2

Step 2. Cleavage
NTM {cleavage site} [plasma membrane (integral to plasma membrane)] => NEXT {cleavage site} [plasma membrane (integral to plasma membrane)] + NTMpeptide [plasma membrane (extrinsic to external side of plasma membrane)]
Catalysed by: ADAM family [plasma membrane (integral to plasma membrane)]
Where:
  NEXT: any of NOTCH1, NOTCH4, NOTCH2, NOTCH3
  NTMpeptide: any of NOTCH1, NOTCH4, NOTCH2, NOTCH3
  ADAM family: any of ADAM17, ADAM10
Evidence (PubMed): 10882063, 10882062, 14986688, 11799064, 12651094, 14973298
Leads to: step 7

Step 3. Binding
Notch {form 1} [plasma membrane (integral to plasma membrane)] + Serrate/Jagged [plasma membrane (integral to plasma membrane)] => Serrate/Jagged:Notch [plasma membrane]
Where:
  Serrate/Jagged: any of JAG1, JAG2
  Serrate/Jagged:Notch = complex of Serrate/Jagged, Notch {form 2}
Evidence (PubMed): 10221902, 14986688, 15108805
Leads to: step 4

Step 4. Cleavage
NTM {cleavage site} [plasma membrane (integral to plasma membrane)] => NTMpeptide [plasma membrane (extrinsic to external side of plasma membrane)] + NEXT {cleavage site} [plasma membrane (integral to plasma membrane)]
Catalysed by: ADAM family [plasma membrane (integral to plasma membrane)]
Evidence (PubMed): 10882063, 10882062, 14986688, 11799064, 12651094, 14973298
Leads to: step 7

Step 5. Binding
Delta [plasma membrane (integral to plasma membrane)] + Notch {form 1} [plasma membrane (integral to plasma membrane)] => Delta:Notch [plasma membrane]
Where:
  Delta: any of DLL4, DLL1, DLL3
  Delta:Notch = complex of Notch {form 2}, Delta
Evidence (PubMed): 10221902, 14986688, 15108805
Leads to: step 6

Step 6. Cleavage
NTM {cleavage site} [plasma membrane (integral to plasma membrane)] => NEXT {cleavage site} [plasma membrane (integral to plasma membrane)] + NTMpeptide [plasma membrane (extrinsic to external side of plasma membrane)]
Catalysed by: ADAM family [plasma membrane (integral to plasma membrane)]
Evidence (PubMed): 10882063, 10882062, 14986688, 11799064, 12651094, 14973298
Leads to: step 7

Step 7. Cleavage
NEXT {cleavage site} [plasma membrane (integral to plasma membrane)] => NICD [plasma membrane (extrinsic to internal side of plasma membrane)] + Nbeta [plasma membrane (extrinsic to external side of plasma membrane)]
Catalysed by: presenilin [plasma membrane (integral to plasma membrane)]
Where:
  NICD: any of NOTCH1, NOTCH4, NOTCH2, NOTCH3
  Nbeta: any of NOTCH1, NOTCH4, NOTCH2, NOTCH3
  presenilin: any of PSEN1, PSEN2
Evidence (PubMed): 15288257, 14986688, 14973298, 12651094
Leads to: step 8

Step 8. Translocation
NICD [plasma membrane (extrinsic to internal side of plasma membrane)] => NICD [nucleus]
Evidence (PubMed): 14973298, 14986688, 15288257
Leads to: step 9

Step 9. Binding
NICD + CSL => NICD:CSL
Location: nucleus
Where:
  CSL: family of Homo sapiens RBPJ, Q9TYY1; Drosophila melanogaster Su(H)
  NICD:CSL = complex of CSL, NICD
Evidence (PubMed): 14973298, 14986688, 11112321, 15288257
Leads to: step 10

Step 10. Binding
p300 + MAML + NICD:CSL => NICD:CSL:CoA
Location: nucleus
Where:
  p300: any of EP300, CREBBP
  MAML: family of Homo sapiens MAML1, MAML2, MAML3; Caenorhabditis elegans sel-8; Drosophila melanogaster mam
  NICD:CSL:CoA = complex of NICD:CSL, MAML, p300
Evidence (PubMed): 11112321, 15288257, 14973298
Leads to: step 11

Step 11. Binding
regulatory region of HES/E(spl) gene (IGS_0000036) + NICD:CSL:CoA => NICD:CSL:CoA:DNA
Location: nucleus
Where:
  NICD:CSL:CoA:DNA = complex of NICD:CSL:CoA, HES/E(spl) gene {form 2}
  HES/E(spl) gene {form 2} = complex of coding region of HES/E(spl) gene (IMR_0100839), regulatory region of HES/E(spl) gene (IGS_0000036)
Evidence (PubMed): 11112321, 15288257, 14973298
Leads to: step 12

Step 12. Transcription
Template: coding region of HES/E(spl) gene (IMR_0100839)
Product: transcript (IGS_0000037) (RNA)
Location: nucleus
Evidence (PubMed): 11112321, 15288257, 14973298

Participating genes (sub-pathways included) (24): ADAM10, ADAM17, CREBBP, DLL1, DLL3, DLL4, EP300, FURIN, IGS_0000036, IGS_0000037, IMR_0100839, JAG1, JAG2, MAML1, MAML2, MAML3, NOTCH1, NOTCH2, NOTCH3, NOTCH4, PSEN1, PSEN2, Q9TYY1, RBPJ
Drosophila melanogaster genes: Su(H), mam
Caenorhabditis elegans genes: sel-8

Pathway: Canonical Notch signaling pathway ( Notch signaling pathway Diagram )
INOH (Pathway Commons 12) MI0036099; GO: Notch signaling pathway (GO:0007219)

Contains the pathways:
- Notch secretory pathway ( Notch signaling pathway Diagram ) (followed by: ; ; )

Evidence (PubMed): 10221902, 14973298, 14986688, 15288257